Pkh1-Ypk1 and Pkh2-Ykr2 cascades and cell wall integrity signaling
Pkh1 and Pkh2 Differentially Phosphorylate and Activate Ypk1 and Ykr2 and Define Protein Kinase Modules Required for Maintenance of Cell Wall Integrity. Françoise M. Roelants, et al. Mol Biol Cell. 2002 Sep;13(9):3005-3028. PMC124139, F9

Pkh1-Ypk1 and Pkh2-Ykr2 cascades and cell wall integrity signaling. For proper cell enlargement, plasma membrane growth needs to be accommodated by expansion of the cell wall. This coordinated coupling is achieved through at least two pathways. As shown previously, one route for monitoring plasma membrane growth is via the insertion of transmembrane proteins that affect the state of activation of the small GTPase, Rho1. Rho1, in turn, stimulates the protein kinase, Pkc1, and the downstream MAP kinase kinase cascade (Bck1 → Mkk1 and Mkk2 → Mpk1). The Mpk1 MAP kinase kinase activates transcription factors, including Rlm1, that regulate genes for cell wall enzymes. As shown in this study, a two-tiered cascade of functionally redundant protein kinases (Pkh1-Ypk1 and Pkh2-Ypk2) appears to monitor growth of the plasma membrane via a distinct mechanism. In this novel pathway, a product (phytosphingosine) derived from the vesicle-mediated insertion of sphinolipids into the plasma membrane stimulates Pkh1 and Pkh2. These enzymes, in turn, phosphorylate and activate Ypk1 and Ykr2, primarily in the cytosol and the nucleus, respectively. Genetic evidence indicates that Ypk1 and Ykr2 may act through the transcription factor, Smp1, which shares DNA-binding specificity with Rlm1. Nuclear entry is only one potential level at which the activity of these transcription factors might be regulated by these signaling pathways. Cross talk between these pathways probably occurs at two levels: full activation of Pkc1 requires phosphorylation by Pkh1 and/or Pkh2 () and Ypk1 (and perhaps Ykr2) may contribute (directly or indirectly) to Mpk1 activation (). See DISCUSSION for additional details.
